Pathway figure: Mechanisms underlying the regulation of ion channels by P2Y receptors heterologously expressed in sympathetic neurons under different patch-clamp conditions
Paper: P2Ys go neuronal: modulation of Ca2+ and K+ channels by recombinant receptors. Stefan Boehm. Br J Pharmacol. 2003 Jan;138(1):1-3. PMC1573656, F1

Caption: Mechanisms underlying the regulation of ion channels by P2Y receptors heterologously expressed in sympathetic neurons under different patch-clamp conditions. P2Y nucleotide receptors may use at least three different pathways to modulate the functions of N-type Ca2+ and/or M-type K+ channels in rat superior cervical ganglion neurons (). (1) When P2Y receptors linked to heterotrimeric pertussis toxin-sensitive Gi/o proteins are activated, βγ subunits are liberated and directly interact with pore-forming Ca2+ channel proteins. This pathway does not cross the barrier provided by a cell-attached recording pipette and therefore does not include a diffusible second messenger (). However, now demonstrate that this mechanism may also require a soluble co-factor in addition to the membrane-associated G proteins which is lost during whole cell recordings. The inhibition of Ca2+ currents via this pathway is attenuated by large depolarizations and is thus voltage-dependent. P2Y receptors may also mediate such a voltage dependent inhibition of Ca2+ currents via pertussis toxin-insensitive G proteins (e.g. ) (2) Activation of P2Y receptors linked to pertussis toxin-insensitive Gq/11 proteins leads to the synthesis of diffusible second messengers which mediate a voltage-independent inhibition of Ca2+ currents. Thus, this mechanism appears most pronounced when determined in the perforated-patch mode (). (3) In addition, P2Y receptors linked to pertussis toxin-insensitive Gq/11 proteins mediate an inhibition of M-type K+ currents. This effect also involves diffusible second messenger systems and has therefore been determined in the perforated-patch configuration ().
